Reaction: UDP-2-acetamido-2,6-dideoxy-beta-L-talose (MNXM1100372) + NADP(+) (MNXM5) = UDP-2-acetamido-2,6-dideoxy-beta-L-lyxo-hex-4-ulose (MNXM1100712) + H(+) (MNXM1) + NADPH (MNXM738702)
Mass and charge balanced.
Compounds:
- UDP-2-acetamido-2,6-dideoxy-beta-L-talose (MNXM1100372; chebi:62372), C17H25N3O16P2, charge -2, SMILES CC(=O)N[C@H]1[C@@H](OP(=O)([O-])OP(=O)([O-])OC[C@H]2O[C@@H](N3C=CC(=O)NC3=O)[C@H](O)[C@@H]2O)O[C@@H](C)[C@@H](O)[C@H]1O
- NADP(+) (MNXM5; chebi:58349), C21H25N7O17P3, charge -3, SMILES NC(=O)C1=CC=C[N+]([C@@H]2O[C@H](COP(=O)([O-])OP(=O)([O-])OC[C@H]3O[C@@H](N4C=NC5=C4N=CN=C5N)[C@H](OP(=O)([O-])[O-])[C@@H]3O)[C@@H](O)[C@H]2O)=C1
- UDP-2-acetamido-2,6-dideoxy-beta-L-lyxo-hex-4-ulose (MNXM1100712; chebi:62377), C17H23N3O16P2, charge -2, SMILES CC(=O)N[C@H]1[C@@H](OP(=O)([O-])OP(=O)([O-])OC[C@H]2O[C@@H](N3C=CC(=O)NC3=O)[C@H](O)[C@@H]2O)O[C@@H](C)C(=O)[C@H]1O
- H(+) (MNXM1; mnx:PROTON), H, charge 1, SMILES [H+]
- NADPH (MNXM738702; chebi:57783), C21H26N7O17P3, charge -4, SMILES NC(=O)C1=CN([C@@H]2O[C@H](COP(=O)([O-])OP(=O)([O-])OC[C@H]3O[C@@H](N4C=NC5=C4N=CN=C5N)[C@H](OP(=O)([O-])[O-])[C@@H]3O)[C@@H](O)[C@H]2O)C=CC1

The same reaction in each source database:
- KEGG: UDP-2-acetamido-2,6-dideoxy-beta-L-lyxo-4-hexulose + NADPH + H+ <=> UDP-2-acetamido-2,6-dideoxy-beta-L-talose + NADP+

Names: UDP-2-acetamido-2,6-beta-L-arabino-hexul-4-ose reductase
EC numbers: 1.1.1.367 (UDP-2-acetamido-2,6-beta-L-arabino-hexul-4-ose reductase)
Source identifiers: KEGG R12552
MetaNetX MNXR192698
